sn-glycerol-1-phosphate phosphohydrolase
KEGG reaction R07298

Equation:
sn-Glycerol 1-phosphate + H2O <=> Glycerol + Orthophosphate

Compounds:
H2O (C00001, H2O)
Orthophosphate (C00009, H3PO4)
Glycerol (C00116, C3H8O3)
sn-Glycerol 1-phosphate (C00623, C3H9O6P)

Substrate-product pairs:
Glycerol / sn-Glycerol 1-phosphate (RC00017)

Enzymes:
glycerol-1-phosphatase (EC 3.1.3.21)

Cross-references:
RHEA: 46087
